Possible Homo sapiens genes, matched automatically to the figure's text: NRG1, SLC9B1, ATF1

Caption: The proposed model for regulation and function of ENA1 and NHA1 in C. neoformans. Under cation shock and high pH, ENA1 expression is controlled by diverse signaling proteins. ENA1 is positively and negatively regulated by Rim101 and Nrg1 proteins, respectively. However, it is unclear whether Rim101 controls expression of ENA1 through the Nrg1 repressor protein. Hog1 appears to positively regulate ENA1 expression, partly through the Atf1 transcription factor. It is possible that Hog1 controls the Rim101 pathway directly or indirectly to regulate ENA1 expression. Upon Na+/K+ shock, NHA1 expression is induced in a Hog1-dependent manner. Under osmotic shock, such as high sorbitol addition, NHA1 is induced in a Hog1-independent manner. Under K+ shock, Rim101 positively regulated mRNA levels of NHA1. However, it remains unclear whether the Ena1-dependent regulation of NHA1 is mediated via the Nrg1 repressor. In C. neoformans, Ena1 plays a major role in toxic ion (Li+ and Na+) and K+ homeostasis as well as high pH adaptation whereas CnNha1 is involved in K+ homeostasis and low pH adaptation. Furthermore, Ena1 and Nha1 play redundant roles in negatively regulating production of melanin and capsule.
Paper: Two cation transporters Ena1 and Nha1 cooperatively modulate ion homeostasis, antifungal drug resistance, and virulence of Cryptococcus neoformans via the HOG pathway. Kwang-Woo Jung, et al. Fungal Genet Biol. ;49(4):332-345. PMC3319253, F11
Pathway figure: The proposed model for regulation and function of ENA1 and NHA1 in C
